Olfactory receptors, family 9
Organism: Homo sapiens
Source: HGNC, mainclass

Members (10):
- OR9A1P, OR9A2, OR9A4, OR9G1, OR9G4, OR9G9, OR9I1, OR9K2, OR9Q1, OR9Q2